# GalR regulon

Organism: Pasteurella multocida subsp. multocida str. Pm70
Source: RegPrecise 3
Regulator type: Transcription factor
Regulation mode: repressor
Size: 7 genes in 3 operons
Method: comparative genomics reconstruction; positions are relative to the first gene's start codon

Regulated operons:
- galR. Site: AACTGAAAACGGTTACATTT at -209 (score 5.6). Genes: galR (PM1037): Transcriptional regulator for galactose utilization, LacI family.
- galT-galK-galM. Site: AAATGTAACCGTTTTCAGTT at -34 (score 6). Genes: galT (PM1036): Galactose-1-phosphate uridylyltransferase (EC 2.7.7.10); galK (PM1035): Galactokinase (EC 2.7.1.6); galM (PM1034): Aldose 1-epimerase (EC 5.1.3.3).
- mglB-mglA-mglC. Site: AATTGTAATCGTTTTCACAA at -142 (score 6.1). Genes: mglB (PM1038): Galactose/methyl galactoside ABC transport system, D-galactose-binding periplasmic protein MglB (TC 3.A.1.2.3); mglA (PM1039): Galactose/methyl galactoside ABC transport system, ATP-binding protein MglA (EC 3.6.3.17); mglC (PM1040): Galactose/methyl galactoside ABC transporter, permease protein mglC (TC 3.A.1.2.3).

Biological process: Galactose utilization
Effector: Galactose
Regulator family: LacI
Regulator locus tag: PM1037
Regulog: GalR - Pasteurellales
